Pathway: LPS lipid A biosynthesis
Organism: Bifidobacterium animalis subsp. lactis (strain AD011)

Class: Bacterial outer membrane biogenesis

Member: Bifunctional protein GlmU, gene glmU (BLA_1269), UniProt B8DU78, EC 2.7.7.23, 2.3.1.157
  alpha-D-glucosamine 1-phosphate + acetyl-CoA = N-acetyl-alpha-D-glucosamine 1-phosphate + CoA + H(+) [RHEA:13725]
  N-acetyl-alpha-D-glucosamine 1-phosphate + UTP + H(+) = UDP-N-acetyl-alpha-D-glucosamine + diphosphate [RHEA:13509]
  Cofactors: Mg(2+)
  Location: Cytoplasm
  Function: Catalyzes the last two sequential reactions in the de novo biosynthetic pathway for UDP-N-acetylglucosamine (UDP-GlcNAc). The C-terminal domain catalyzes the transfer of acetyl group from acetyl coenzyme A to glucosamine-1-phosphate (GlcN-1-P) to produce N-acetylglucosamine-1-phosphate (GlcNAc-1-P), which is converted into UDP-GlcNAc by the transfer of uridine 5-monophosphate (from uridine 5-triphosphate), a reaction catalyzed by the N-terminal domain.
  Evidence for the pathway: by sequence model
